Possible Homo sapiens genes, matched automatically to the figure's text: C2, DBP, TG

Caption: Hypothesis-driven two-factor common pathway model path diagram of the metabolic syndrome. Rectangles represent observed variables. Circles represent latent or unmeasured variables. Single-headed arrows represent hypothesized casual relationships between variables. Double-headed arrows represent variance. Path coefficients are standardized parameter estimates and 95% confidence intervals are reported in parentheses. Darkened lines indicate significant paths. Subscripts indicate variable or factor under influence. C, common environmental factors; DBP, diastolic blood pressure; E, unique environmental factors; FG, transformed (100 × ln of) fasting plasma glucose; G, genetic factors; HDL, fasting plasma HDL cholesterol; TG, transformed (100 × ln of) fasting plasma triglycerides; WC, Blom transformation of waist circumference.
Paper: Genetic and environmental influences on factors associated with cardiovascular disease and the metabolic syndrome. Sonya J. Elder, et al. J Lipid Res. 2009 Sep;50(9):1917-1926. PMC2724778, F3
Pathway figure: Hypothesis-driven two-factor common pathway model path diagram of the metabolic syndrome
